Compound: Magnocurarine
KEGG compound C16991

## Properties
Formula: C19H24NO3
Exact mass: 314.1756
Mol weight: 314.40

## Cross-references
CAS: 6801-40-7
PubChem: 96023477
KNApSAcK: C00025937
NIKKAJI: J15.855K
